Pathway figure: Possible implication of UPR in inflammatory response
Paper: The Role of Endoplasmic Reticulum Stress in Autoimmune-Mediated Beta-Cell Destruction in Type 1 Diabetes. Jixin Zhong, et al. Exp Diabetes Res. 2012;2012:238980. PMC3290823, F3

Caption: The possible implication of UPR in inflammatory response. UPR is associated with inflammation via a variety of mechanisms involving ROS, JNK, and NFκB. PERK promotes ATF4 and NRF2, which then suppress ROS production by activating antioxidant pathway. Upon activation, IRE1/TRAF2 recruits IKK, leading to the phosphorylation of IκBα and subsequent activation of NFκB. IRE1/TRAF2 can also activate AP1, resulting in the activation of JNK. XBP-1 induced by IRE1 can further induce the expression of various genes implicated inflammation. Furthermore, ATF6, the other axis of UPR signaling, can promote inflammation via activating NFκB.
